Organism: Homo sapiens

Regulation collected from pathway and interaction resources:
- CNOT4 (CCR4-NOT transcription complex subunit 4) inhibits [this gene product] [SIGNOR; PMID 19346402]
- RNF4 (E3 ubiquitin-protein ligase RNF4) activates [this gene product] [SIGNOR; PMID 33859667]
- ARX (Homeobox protein ARX) induces transcription of [this gene product] [GOA, TRRUST, DoRothEA confidence D; PMID 23246292, 31691806]
- HIF1A (Hypoxia-inducible factor 1-alpha) induces transcription of [this gene product] [HTRIdb, PAZAR, SIGNOR, DoRothEA confidence D; PMID 32938217, 19828020]
- BRD4 (Bromodomain-containing protein 4) induces transcription of [this gene product] [SIGNOR; PMID 30921702]
- EPAS1 (Endothelial PAS domain-containing protein 1) induces transcription of [this gene product] [SIGNOR; PMID 32938217]
- PHF8 (Histone lysine demethylase PHF8) induces transcription of [this gene product] [GOA; PMID 31691806]
- ZNF711 (Zinc finger protein 711) induces transcription of [this gene product] [GOA; PMID 31691806]
- hsa-miR-133a-3p targets the mRNA of [this gene product] [miRTarBase; PMID 33654410]
- Small molecules without a cited paper, each acts on [this gene product]: 5329102, 6442177 [CancerDrugsDB]
- Rian acts on [this gene product] [lncrnadb; PMID 21874018]
- Binding partners, no direction known: H3C13 [BioGRID, HINT; PMID 17320160, 17320161, 17468742]

Intercellular roles and location: intracellular, receptor

Target: KDM5C
Identifier: P41229
Protein name: Lysine-specific demethylase 5C